Curated chemical-gene interactions, Comparative Toxicogenomics Database
Organism: Rattus norvegicus

Effects on cell and tissue processes:
- [the compound co-treated with Pilocarpine] results in increased cell death, in CA3 Region, Hippocampal, Astrocytes (PMID 25101675)
- the compound inhibits the reaction [Pilocarpine results in decreased cell death], in CA1 Region, Hippocampal, Astrocytes (PMID 25101675)
- the compound inhibits the reaction [Pilocarpine results in decreased cell death], in CA3 Region, Hippocampal, Astrocytes (PMID 25101675)
- the compound inhibits the reaction [Pilocarpine results in increased cell death], in CA1 Region, Hippocampal, Neurons (PMID 25101675)
- the compound inhibits the reaction [Pilocarpine results in increased cell death], in CA3 Region, Hippocampal, Neurons (PMID 25101675)
- the compound inhibits the reaction [Pilocarpine results in increased cell death], in CA1 Region, Hippocampal, Astrocytes (PMID 25101675)
- the compound promotes the reaction [Pilocarpine results in increased cell death], in CA3 Region, Hippocampal, Astrocytes (PMID 25101675)
- the compound inhibits the reaction [Buthionine Sulfoximine results in decreased cellular metabolic process], in Cerebellar Cortex, Neurons, Cells, Cultured (PMID 18627028)
- the compound inhibits the reaction [diethyl maleate results in decreased cellular metabolic process], in Cerebellar Cortex, Neurons, Cells, Cultured (PMID 18627028)
- the compound inhibits the reaction [methylmercuric chloride results in decreased cellular metabolic process], in Cerebellar Cortex, Neurons, Cells, Cultured (PMID 18627028)
- the compound inhibits the reaction [methylmercuric chloride results in decreased nucleus organization], in Cerebellar Cortex, Neurons, Cells, Cultured (PMID 18627028)

Compound: 3,4-dihydro-5-(4-(1-piperidinyl)butoxy)-1(2H)-isoquinolinone (MeSH C108729)
